Pathway figure: S1P maintains the intestinal intraepithelial EC barrier
Paper: Role of sphingosine 1-phosphate (S1P) in sepsis-associated intestinal injury. Gehui Sun, et al. Front Med (Lausanne). 2023;10(2042):1265398. PMC10514503, F2
Automatic matches of the figure's words to Homo sapiens gene names (unchecked): S1PR5, APOM, SPNS2, S1PR2, S1PR4, RHO

Caption: S1P maintains the intestinal intraepithelial EC barrier. S1P binds to five receptors and transmits different intracellular signals depending on the G protein-coupled G subunit and the expression pattern of each receptor in the cell type. S1PR1 is mainly coupled to G αi/o and promotes vascular stability via cytoskeleton rearrangement adherens junctions, and limits plasma and leukocyte extravasation; S1PR2 and S1PR3 are involved in G αi/o, G αq and G α12/13 pathways, S1PR4 connects G αi/o and G α12/13 pathways, interacts with Rho, leading to a diverse network of signals. S1PR2-4 can cause the contraction of vascular ECs, increase vascular permeability, and weaken endothelial barrier function. S1PR5 is mainly expressed in astrocytes and enhances the blood-brain barrier.
